African trypanosomiasis (SBML model, repository biomodels-net/path2models)

Organism: Homo sapiens
Annotated as: KEGG hsa05143

Model of “African trypanosomiasis” in “Homo sapiens (human)”
Trypanosoma brucei, the parasite responsible for African trypanosomiasis (sleeping sickness), are spread by the tsetse fly in sub-Saharan Africa. The parasites are able to pass through the blood-brain barrier and cause neurological damage by inducing cytokines like TNF alpha, IFN gamma, and IL1. These cytokines and other metabolites such as nitric oxide and somnogenic prostaglandin D2 disturb circadian rhythms in patients with African trypanosomiasis.
Original Entry
KGML comment: “Creation date: Feb 10, 2011 10:57:28 +0900 (GMT+09:00)”
KGML version was: 0.71

Compartments: African trypanosomiasis (size 1)

Species
- TLR9: symbol qual_TLR9; KEGG hsa:54106; GeneID 54106; OMIM:605474; Ensembl ENSG00000239732; UniProt Q9NR96 TLR9; UniProt C3W5P5; UniProt D1CS56 TLR9; hgnc HGNC:15633. Original Kegg Entry Description for “TLR9, CD289”: toll-like receptor 9
- MYD88: symbol qual_MYD88; KEGG hsa:4615; GeneID 4615; OMIM:602170; Ensembl ENSG00000172936; UniProt Q99836 MYD88; UniProt B4DQ60 MYD88; UniProt B4DQ72 MYD88; hgnc HGNC:7562. Original Kegg Entry Description for “MYD88, MYD88D”: myeloid differentiation primary response gene (88)
- IL12: symbol qual_IL12; KEGG hsa:3592; KEGG hsa:3593; GeneID 3592; GeneID 3593; OMIM:161560; OMIM:161561; Ensembl ENSG00000168811; Ensembl ENSG00000113302. Original Kegg Entry Description for “IL12A, CLMF, IL-12A, NFSK, NKSF1, P35”: interleukin 12A (natural killer cell stimulatory factor 1, cytotoxic lymphocyte maturation factor 1, p35) Description for “IL12B, CLMF, CLMF2, IL-12B, NKSF, NKSF2”: interleukin 12B (natural killer cell stimulatory factor 2, cytotoxic lymphocyte maturation factor 2, p40)
- IL18: symbol qual_IL18; KEGG hsa:3606; GeneID 3606; OMIM:600953; Ensembl ENSG00000150782; UniProt Q14116 IL18; UniProt Q6WWJ7 IL18; hgnc HGNC:5986. Original Kegg Entry Description for “IL18, IGIF, IL-18, IL-1g, IL1F4, MGC12320”: interleukin 18 (interferon-gamma-inducing factor)
- IFNG: symbol qual_IFNG; KEGG hsa:3458; GeneID 3458; OMIM:147570; Ensembl ENSG00000111537; UniProt P01579 IFNG; hgnc HGNC:5438. Original Kegg Entry Description for “IFNG, IFG, IFI”: interferon, gamma
- TNF: symbol qual_TNF; KEGG hsa:7124; GeneID 7124; OMIM:191160; Ensembl ENSG00000232810; UniProt P01375 TNF; UniProt C1K3N5; UniProt Q5STB3; hgnc HGNC:11892. Original Kegg Entry Description for “TNF, DIF, TNF-alpha, TNFA, TNFSF2”: tumor necrosis factor
- APOL1: symbol qual_APOL1; KEGG hsa:8542; GeneID 8542; OMIM:603743; Ensembl ENSG00000100342; UniProt O14791 APOL1; UniProt B4DU12 APOL1; UniProt E9PF24 APOL1; UniProt Q2KHQ6. Original Kegg Entry Description for “APOL1, APO-L, APOL, APOL-I, FSGS4”: apolipoprotein L, 1
- SELE: symbol qual_SELE; KEGG hsa:6401; GeneID 6401; OMIM:131210; Ensembl ENSG00000007908; UniProt P16581 SELE; hgnc HGNC:10718. Original Kegg Entry Description for “SELE, CD62E, ELAM, ELAM1, ESEL, LECAM2”: selectin E
- VCAM1: symbol qual_VCAM1; KEGG hsa:7412; GeneID 7412; OMIM:192225; Ensembl ENSG00000162692; UniProt P19320 VCAM1; UniProt B4DKS4 VCAM1; UniProt E9PDD1 VCAM1; hgnc HGNC:12663. Original Kegg Entry Description for “VCAM1, CD106, DKFZp779G2333, INCAM-100, MGC99561”: vascular cell adhesion molecule 1
- LAMA4: symbol qual_LAMA4; KEGG hsa:3910; GeneID 3910; OMIM:600133; Ensembl ENSG00000112769; UniProt Q16363 LAMA4; UniProt Q5D044; hgnc HGNC:6484. Original Kegg Entry Description for “LAMA4, DKFZp686D23145, LAMA3, LAMA4*-1”: laminin, alpha 4
- IL1B: symbol qual_IL1B; KEGG hsa:3553; GeneID 3553; OMIM:147720; Ensembl ENSG00000125538; UniProt P01584 IL1B; hgnc HGNC:5992. Original Kegg Entry Description for “IL1B, IL-1, IL1-BETA, IL1F2”: interleukin 1, beta
- PGE2: symbol qual_PGE2; KEGG C00584; CHEBI:15551. Original Kegg Entry PGE2 All given names: Prostaglandin E2 (5Z,13E)-(15S)-11alpha,15-Dihydroxy-9-oxoprosta-5,13-dienoate (5Z,13E)-(15S)-11alpha,15-Dihydroxy-9-oxoprost-13-enoate Dinoprostone PGE2 Formula: C20H32O5
- PGD2: symbol qual_PGD2; KEGG C00696; CHEBI:15555. Original Kegg Entry PGD2 All given names: Prostaglandin D2 (5Z,13E)-(15S)-9alpha,15-Dihydroxy-11-oxoprosta-5,13-dienoate (5Z,13E,15S)-9alpha,15-Dihydroxy-11-oxoprosta-5,13-dienoate PGD2 Formula: C20H32O5
- IL10: symbol qual_IL10; KEGG hsa:3586; GeneID 3586; OMIM:124092; Ensembl ENSG00000136634; UniProt P22301 IL10; UniProt Q6FGW4; hgnc HGNC:5962. Original Kegg Entry Description for “IL10, CSIF, IL-10, IL10A, MGC126450, MGC126451, TGIF”: interleukin 10
- IL6: symbol qual_IL6; KEGG hsa:3569; GeneID 3569; OMIM:147620; Ensembl ENSG00000136244; UniProt P05231 IL6; UniProt B4DVM1; UniProt Q75MH2; hgnc HGNC:6018. Original Kegg Entry Description for “IL6, BSF2, HGF, HSF, IFNB2, IL-6”: interleukin 6 (interferon, beta 2)
- ICAM1: symbol qual_ICAM1; KEGG hsa:3383; GeneID 3383; OMIM:147840; Ensembl ENSG00000090339; UniProt P05362 ICAM1; hgnc HGNC:5344. Original Kegg Entry Description for “ICAM1, BB2, CD54, P3.58”: intercellular adhesion molecule 1
- Complement and coagulation cascades: symbol qual_Complement_and_coagulation_cascades; KEGG hsa04610. Original Kegg Entry Complement and coagulation cascades - Homo sapiens (human)
- THOP1: symbol qual_THOP1; KEGG hsa:7064; GeneID 7064; OMIM:601117; Ensembl ENSG00000172009; UniProt P52888 THOP1; hgnc HGNC:11793; EC 3.4.24.15. Original Kegg Entry Description for “THOP1, EP24.15, MEPD_HUMAN, MP78, TOP”: thimet oligopeptidase 1 (EC:3.4.24.15)
- Bradykinin: symbol qual_Bradykinin; KEGG C00306. Original Kegg Entry Bradykinin Formula: C50H73N15O11
- ANP: symbol qual_ANP; KEGG C16003. Original Kegg Entry ANP All given names: Atrial natriuretic peptide Atrial natruiretic factor ANP
- HPR: symbol qual_HPR; KEGG hsa:3250; GeneID 3250; OMIM:140210; Ensembl ENSG00000257017; UniProt P00739 HPR; hgnc HGNC:5156. Original Kegg Entry Description for “HPR, A-259H10.2, HP”: haptoglobin-related protein
- APOA1: symbol qual_APOA1; KEGG hsa:335; GeneID 335; OMIM:107680; Ensembl ENSG00000118137; UniProt P02647 APOA1; hgnc HGNC:600. Original Kegg Entry Description for “APOA1, MGC117399”: apolipoprotein A-I
- HBA2: symbol qual_HBA2; KEGG hsa:3039; KEGG hsa:3040; KEGG hsa:3043; KEGG hsa:3045; GeneID 3039; GeneID 3040; GeneID 3043; GeneID 3045. Original Kegg Entry Description for “HBA1, CD31, HBH, MGC126895, MGC126897”: hemoglobin, alpha 1 Description for “HBA2, HBH”: hemoglobin, alpha 2 Description for “HBB, CD113t-C, beta-globin”: hemoglobin, beta Description for “HBD”: hemoglobin, delta
- IDO: symbol qual_IDO; KEGG hsa:169355; KEGG hsa:3620; GeneID 169355; GeneID 3620; OMIM:612129; OMIM:147435; Ensembl ENSG00000188676; Ensembl ENSG00000131203. Original Kegg Entry Description for “IDO2, INDOL1”: indoleamine 2,3-dioxygenase 2 (EC:1.13.11.52) Description for “IDO1, IDO, IDO-1, INDO”: indoleamine 2,3-dioxygenase 1
- L-Kynurenine: symbol qual_LKynurenine; KEGG C00328; CHEBI:16946. Original Kegg Entry 3-Anthraniloyl-L-alanine All given names: L-Kynurenine 3-Anthraniloyl-L-alanine Formula: C10H12N2O3
- Tryptophan: symbol qual_Tryptophan; KEGG C00078; CHEBI:16828. Original Kegg Entry (S)-alpha-Amino-beta-(3-indolyl)-propionic acid All given names: L-Tryptophan Tryptophan (S)-alpha-Amino-beta-(3-indolyl)-propionic acid Formula: C11H12N2O2
- FAS: symbol qual_FAS; KEGG hsa:355; GeneID 355; OMIM:134637; Ensembl ENSG00000026103; UniProt P25445 FAS; UniProt Q5T9P3 FAS; hgnc HGNC:11920. Original Kegg Entry Description for “FAS, ALPS1A, APO-1, APT1, CD95, FAS1, FASTM, TNFRSF6”: Fas (TNF receptor superfamily, member 6)
- FASLG: symbol qual_FASLG; KEGG hsa:356; GeneID 356; OMIM:134638; Ensembl ENSG00000117560; UniProt P48023 FASLG; UniProt Q53ZZ1; hgnc HGNC:11936. Original Kegg Entry Description for “FASLG, APT1LG1, CD178, CD95-L, CD95L, FASL, TNFSF6”: Fas ligand (TNF superfamily, member 6)
- Apoptosis: symbol qual_Apoptosis; KEGG hsa04210; GO:0006915. Original Kegg Entry Apoptosis - Homo sapiens (human)
- F2RL1: symbol qual_F2RL1; KEGG hsa:2150; GeneID 2150; OMIM:600933; Ensembl ENSG00000164251; UniProt P55085 F2RL1; UniProt Q53XJ8 F2RL1; hgnc HGNC:3538. Original Kegg Entry Description for “F2RL1, GPR11, PAR2”: coagulation factor II (thrombin) receptor-like 1
- Tryptophan metabolism: symbol qual_Tryptophan_metabolism; KEGG hsa00380; GO:0006568; GO:0009851. Original Kegg Entry Tryptophan metabolism - Homo sapiens (human)
- GNAQ: symbol qual_GNAQ; KEGG hsa:2776; GeneID 2776; OMIM:600998; Ensembl ENSG00000156052; UniProt P50148 GNAQ; hgnc HGNC:4390. Original Kegg Entry Description for “GNAQ, G-ALPHA-q, GAQ”: guanine nucleotide binding protein (G protein), q polypeptide
- PLCB: symbol qual_PLCB; KEGG hsa:23236; KEGG hsa:5330; KEGG hsa:5331; KEGG hsa:5332; GeneID 23236; GeneID 5330; GeneID 5331; GeneID 5332. Original Kegg Entry Description for “PLCB1, EIEE12, FLJ45792, PI-PLC, PLC-154, PLC-I, PLC154, PLCB1A, PLCB1B”: phospholipase C, beta 1 (phosphoinositide-specific) (EC:3.1.4.11) Description for “PLCB2, FLJ38135”: phospholipase C, beta 2 (EC:3.1.4.11) Description for “PLCB3, FLJ37084”: phospholipase C, beta 3 (phosphatidylinositol-specific) (EC:3.1.4.11) Description for “PLCB4, FLJ16169, PI-PLC”: phospholipase C, beta 4 (EC:3.1.4.11)
- Ins(1,4,5)P3: symbol qual_Ins145P3; KEGG C01245; CHEBI:16595. Original Kegg Entry Ins(1,4,5)P3 All given names: D-myo-Inositol 1,4,5-trisphosphate 1D-myo-Inositol 1,4,5-trisphosphate Inositol 1,4,5-trisphosphate Ins(1,4,5)P3 Formula: C6H15O15P3
- Ca2+: symbol qual_Ca2; KEGG C00076; CHEBI:29108. Original Kegg Entry Calcium ion All given names: Calcium cation Ca2+ Calcium(2+) Calcium ion Formula: Ca
- Diglyceride: symbol qual_Diglyceride; KEGG C00165; CHEBI:18035. Original Kegg Entry Diglyceride All given names: Diacylglycerol Diglyceride Formula: C5H6O5R2
- PRKC: symbol qual_PRKC; KEGG hsa:5578; KEGG hsa:5579; KEGG hsa:5582; GeneID 5578; GeneID 5579; GeneID 5582; OMIM:176960; OMIM:176970. Original Kegg Entry Description for “PRKCA, AAG6, MGC129900, MGC129901, PKC-alpha, PKCA, PRKACA”: protein kinase C, alpha Description for “PRKCB, MGC41878, PKC-beta, PKCB, PRKCB1, PRKCB2”: protein kinase C, beta Description for “PRKCG, MGC57564, PKC-gamma, PKCC, PKCG, SCA14”: protein kinase C, gamma (EC:2.7.11.13)
- NO: symbol qual_NO; KEGG C00533; CHEBI:16480. Original Kegg Entry Nitrogen monoxide All given names: Nitric oxide NO Nitrogen monoxide Formula: NO
- Circadian rhythm - mammal: symbol qual_Circadian_rhythm__mammal; KEGG hsa04710; GO:0007623. Original Kegg Entry Circadian rhythm - mammal - Homo sapiens (human)
- Toll-like receptor signaling pathway: symbol qual_Tolllike_receptor_signaling_pathway; KEGG hsa04620. Original Kegg Entry Toll-like receptor signaling pathway - Homo sapiens (human)

Logical rules
- HPR: 
   inputs: HBA2 (regulates)
- Bradykinin: 
   inputs: THOP1 (inhibits)
- MYD88: 
   inputs: TLR9 (activates)
- FAS: 
   inputs: FASLG (activates)
- VCAM1: 
   inputs: TNF (activates)
- SELE: 
   inputs: TNF (activates)
- ICAM1: 
   inputs: TNF (activates)
- ICAM1: 
   inputs: IFNG (activates)
- IDO: 
   inputs: IFNG (activates)
- GNAQ: 
   inputs: F2RL1 (activates)
- PLCB: 
   inputs: GNAQ (activates)
- PRKC: 
   inputs: PLCB (activates)
- PRKC: 
   inputs: PLCB (activates)